Pathway figure: Proposed regulatory model for the roles of CsATG8f and CsRAP2
Paper: Interaction Between CsATG8f and CsRAP2.12 Modulates Antioxidant Defense and Hypoxia Response During Submergence in Camellia sinensis. Rou Zeng, et al. Int J Mol Sci. 2026 Jan;27(1). PMC12785919, F8
Candidate Homo sapiens genes, from OCR of the figure and alias matching: GAD1, GAD2, CAT

Caption: A proposed regulatory model for the roles of CsATG8f and CsRAP2.12 in conferring submergence resistance in tea plants. Overexpression of CsATG8f enhances autophagic activity in tea plants under submergence. The interaction between CsATG8f and CsRAP2.12 may promote tea plants’ tolerance to submergence by promoting oxidative stress responses through an atypical fermentation pathway. Endogenous GABA levels increase in tea plants in response to submergence. Solid arrow indicates promotion. T-bar indicates inhibition. Dotted arrow indicates a hypothesized interaction or regulatory relationship
